CEP170
Organism: Homo sapiens
Identifier: Q5SW79
Protein name: Centrosomal protein of 170 kDa

Regulation collected from pathway and interaction resources:
1. ATM (Serine-protein kinase ATM) acts on CEP170 [SPIKE; PMID 17525332]
2. Signalling regulators without a cited paper, each acts on CEP170: MAPK1 [iPTMnet]
3. AR (Androgen receptor) regulates transcription of CEP170 [HTRIdb; PMID 20610535]
4. FOXP3 (Forkhead box protein P3) regulates transcription of CEP170 [HTRIdb; PMID 20554955]
5. TRIM28 (Transcription intermediary factor 1-beta) regulates transcription of CEP170 [PAZAR; PMID 17542650]
6. Binding partners, no direction known: CCDC120 [HINT, IntAct; PMID 28422092, 33961781]; CCDC68 [HINT, IntAct; PMID 28422092, 33961781]; DISC1 [HINT, IntAct, SPIKE; PMID 33961781, 29961565, 31413325, 17043677, 17145710]; KIF2A [HINT, IntAct; PMID 26496610, 35271311]; YWHAG [HINT, HPRD; PMID 33961781, 36931259, 15324660]; YWHAZ [HINT, IntAct, SPIKE; PMID 15161933, 36931259]

Intercellular roles and location: intracellular